MNXR108742: cis-4-hydroxy-D-proline:oxygen oxidoreductase (deaminating)

Reaction: 4-hydroxy-1-pyrroline-2-carboxylate + H(+) + H2O2 = cis-4-hydroxy-D-proline + O2
Mass and charge balanced.
Compounds:
- 4-hydroxy-1-pyrroline-2-carboxylate (MNXM1992; chebi:57745), C5H6NO3, charge -1, SMILES O=C([O-])C1=NCC(O)C1
- H(+) (MNXM1; mnx:PROTON), H, charge 1, SMILES [H+]
- H2O2 (MNXM732620; chebi:16240), H2O2, charge 0, SMILES [H]OO[H]
- cis-4-hydroxy-D-proline (MNXM2813; chebi:57690), C5H9NO3, charge 0, SMILES O=C([O-])[C@H]1C[C@@H](O)C[NH2+]1
- O2 (MNXM735438; chebi:15379), O2, charge 0, SMILES O=O
EC numbers: 1.4.3.3 (D-amino-acid oxidase)

The same reaction in each source database:
- KEGG R04221 (cis-4-hydroxy-D-proline:oxygen oxidoreductase (deaminating)): cis-4-Hydroxy-D-proline + Oxygen <=> 1-Pyrroline-4-hydroxy-2-carboxylate + Hydrogen peroxide
- ModelSEED rxn02946 (cis-4-Hydroxy-D-proline:oxygen oxidoreductase (deaminating); R04221): O2 + cis-4-Hydroxy-D-proline = H2O2 + H+ + 1-Pyrroline-4-hydroxy-2-carboxylate
- VMH 4HPROOX: O2 + cis-4-Hydroxy-D-proline => h + Hydrogen peroxide + 1-Pyrroline-4-hydroxy-2-carboxylate
